# WD repeat DCAF12
Organism: Homo sapiens
Source: UniProt family, family

Members (3):
- DCAF12, DCAF12L1, DCAF12L2